# Lrat (Lecithin retinol acyltransferase, Q9JI61), Rattus norvegicus

Lipid metabolism enzyme curated in SwissLipids (SLP:000001908). Curated reactions: 1.

- 1,2-dihexadecanoyl-sn-glycero-3-phosphocholine + all-trans-retinol => Lysophosphatidylcholine (16:0) + all-trans-retinyl palmitate [RHEA:43905]